# HDA1 regulon

Organism: Saccharomyces cerevisiae S288c
Source: YEASTRACT+
Targets: 407 genes: 0 with DNA binding evidence, 407 with expression evidence, 0 with both
Sign: positive means that the factor raises the gene's expression

Microarray analysis - WT vs TF Deletion (indirect evidence; Reimand 2010, PMID 20385592). Strain BY4741; S288C; R1158. Condition: Standard YPD conditions Dataset ewxtracted from The Longhorn Array Database (LAD). Transcription factor gene deletion. Genes negatively regulated (177):
PHO3, PHO5, YPC1, MBA1, PHO89, MAL33, ATG22, AGP1, YCR102C, YDL241W, BUD30, GPM2, GCV1, PST2, HEM13, ILT1, PHM6, SIT1, SOM1, TIR1, ERG28, YER188W, ZNF1, ZRT1, GPG1,
SCM4, FHN1, CAF130, THI4, MPC3, RIE1, DFP4, YHR022C, YHR054C, SPL2, YHR140W, THP2, FLO5, YHR212C, YHR213W, YHR214W, YHR214W-A, PHO12, IMA3, TIR3, NRE1, YJL218W, REE1, ELO1, TIM17,
LCB3, RNR2, CYC1, JHD2, DAN1, DAN4, HXT16, SOR1, MSN4, NUP120, YSR3, HBS1, PTR2, PCK1, FLO10, YLL067C, RIX7, BPT1, SMF3, PUT1, GID11, YLR159W, YLR161W, YLR202C, YLR230W,
THI7, BOP2, YCS4, YLR297W, ECM38, EXG1, ATG39, SPO77, YLR460C, YML131W, ATR1, YML083C, HMG1, NTE1, HUG1, PLB2, YMR007W, PLB1, SPO20, PEX9, RGM1, GCV2, SPG5, SCS7, ATR2,
ADE4, ATM1, YMR317W, THI12, ALP1, YIF1, ALG9, SLZ1, NPR1, LEU4, AQR1, YNR061C, YNR071C, HXT17, AIF1, PAU20, IMA2, HXT11, FRE7, PFK27, GAS5, YOR008C-A, TIR2, ERP4, HMS1,
NRT1, THI72, HES1, MCH5, SLY41, DGK1, COT1, YOR338W, AMF1, YOR379C, YOR387C, FDH1, YOR389W, FEX1, HSP33, YOR392W, HSP32, FEX2, YPL278C, YPL277C, VMA11, YPL229W, FMP40, SAR1, GUP2,
MRN1, OYE3, REV3, ATG29, SET6, PEP4, YPL136W, ODC1, SSU1, LEE1, MRX11, VTC3, CTF19, REC8, YPR015C, YAR053W, YAR062W, YAR064W, YAR068W, YAR069C, PHO11, ECM13, REG2, PRY1, NET1,
FDH2, HXT12

Microarray analysis - WT vs TF Deletion (indirect evidence; Reimand 2010, PMID 20385592). Strain BY4741; S288C; R1158. Condition: Standard YPD conditions Dataset ewxtracted from The Longhorn Array Database (LAD). Transcription factor gene deletion. Genes positively regulated (230):
FES1, CBP6, MRPL36, OPY1, YSW1, PEX32, GPX2, ENP1, PEX34, RVS161, YCR018C-A, YCR099C, YCR101C, RPL13A, MCH1, MRX9, YDR034C-A, DET1, YOS9, AIM7, RRP1, KIN1, RPA14, HSP42, RAV2,
UME6, CHL4, RNH202, PPM1, VPS60, RIB3, PAC11, EUG1, URC2, RAD23, PRE1, SMB1, CHZ1, ALD5, UBC6, BRR2, TMT1, OTU1, MDJ1, HIS2, ERJ5, YPS5, EMC4, VID30, OST5,
DSD1, CUP2, LCL3, MCY1, SRB5, YGR111W, COG2, YGR122W, LSB1, CIR1, PEX21, SAY1, CAB4, RPL8A, AIM17, APM2, NEM1, YSC83, ARG4, GIC1, PTC7, SAE3, CDC12, CTM1, YCK1,
CRP1, REV7, PRM5, SEC28, DOT5, SFH5, LSM1, ASF1, MRX12, BNA1, IPA1, YKL225W, YRA2, MCR1, MRPL31, CMC1, OAC1, KTI12, CAP1, DID4, MET14, OSH6, VPS51, YKR075C, YLL037W,
HIF1, RTT109, SED5, AFB1, MLO50, BUD20, SIC1, ICT1, ERG27, YLR101C, HOG1, SRN2, USB1, YLR152C, RNH203, NCW2, COA4, LIP2, YLR294C, NMA1, YLR345W, ILV5, VPS38, STE11, ART10,
SEI1, MAG2, MRPL4, GIM5, CFF1, SRC1, GLO1, IMP2, ABF2, HFD1, MED11, DPI35, RIM11, RIM13, TPP1, AIM36, MRPS8, CVM1, GYL1, YKU70, ABZ2, HAS1, PRE5, PHA2, ATP11,
ZIM17, PCL1, PDR17, GIS2, ZWF1, DUG3, SKO1, CUZ1, YAF9, MIC27, RAS2, END3, PMS1, YDJ1, COG5, BCL1, HDA1, ARK1, RLP7, MNT4, SKM1, MDY2, COQ3, RFC4, NTG2,
OPI10, MDM12, CSI2, STI1, CYC2, CKB2, YOR041C, CUE5, WHI2, TMC1, VHS3, CDC21, UFE1, VPS21, PIN2, CAT5, DCI1, HIS3, YOR203W, RCN2, YOR238W, TRE2, HNT3, MBF1, YOR342C,
TYE7, HAP5, SCP1, SAM4, BBP1, CBP3, TPK2, MIY2, PRM4, YPL071C, MUK1, RGL1, TIM50, YFS1, SWI1, MRPS16, GLN1, BRR1, CTF4, SPO7, FUN14, MIX23, MRX18, SLM4, POL30,
PEP8, KAR2, YDR365W-B, YLR035C-A, YPL257W-B

Systematic name: YNL021W
Product: histone deacetylase HDA1
